PPP1R3B (Homo sapiens): relations recorded in Comparative Toxicogenomics Database
Gene-to-gene relations here were derived automatically, often by joining two papers through a shared chemical. They need not mean that one gene acts on the other.

PPP1R3B has its expression controlled by INS [PMID 28628672]; NOG [PMID 27188386].
PPP1R3B is affected by 17beta-estradiol [PMID 19484750, 20106945, 22217510]; 2,2',5,5'-tetrachlorobiphenyl [PMID 36804509]; 2,3,7,8-tetrachlorodibenzodioxine [PMID 19770486, 19933214, 20106945, 20959002, 21215274, 21570461 and 5 more]; 3-isobutyl-1-methyl-7H-xanthine [PMID 28628672]; 4,4'-sulfonyldiphenol [PMID 28628672]; Copper [PMID 20971185]; Lactic Acid [PMID 30851411]; N-Nitrosopyrrolidine [PMID 32234424]; O-methyleugenol [PMID 32234424]; aflatoxin B1 [PMID 19770486, 20106945, 27153756]; all-trans-retinoic acid [PMID 23724009, 33167477]; aristolochic acid A [PMID 33212167]; belinostat [PMID 26272509, 27188386]; benzo[a]pyrene [PMID 19770486, 21871943, 27901495, 32234424]; bisphenol A [PMID 25181051, 27178563, 29275510, 32145629]; cadmium atom [PMID 35301059]; calcitriol [PMID 16002434]; cisplatin [PMID 27392435]; copper(II) oxide [PMID 22077320]; crocidolite asbestos [PMID 18687144]; cyclosporin A [PMID 19770486, 20106945, 27989131]; dexamethasone [PMID 28628672]; dorsomorphin [PMID 27188386]; entinostat [PMID 26272509, 27188386]; indometacin [PMID 28628672].
PPP1R3B is affected by methylmercury chloride [PMID 23179753]; nickel dichloride [PMID 21455298]; niclosamide [PMID 36318118]; norethisterone acetate [PMID 22217510]; panobinostat [PMID 26272509, 27188386]; paracetamol [PMID 21420995, 22230336, 26690555, 29067470]; perfluorooctane-1-sulfonic acid [PMID 19162173, 32588087, 36864359]; rotenone [PMID 28374803, 29955902]; silicon dioxide [PMID 25895662]; sodium arsenite [PMID 25493608, 29301061, 34032870]; testosterone [PMID 33359661]; thimerosal [PMID 27188386]; trichostatin A [PMID 24935251, 26272509, 27188386]; valproic acid [PMID 17963808, 23179753, 24383497, 25979313, 26272509, 27188386 and 1 more]; vorinostat [PMID 26272509, 27188386].